Peptidoglycan biosynthesis in Brucella abortus (strain 2308)

Class: Cell wall biogenesis

Member: Phospho-N-acetylmuramoyl-pentapeptide-transferase, gene mraY (BAB1_1453), UniProt Q2YM68, EC 2.7.8.13
  UDP-N-acetyl-alpha-D-muramoyl-L-alanyl-gamma-D-glutamyl-meso-2,6-diaminopimeloyl-D-alanyl-D-alanine + di-trans,octa-cis-undecaprenyl phosphate = di-trans,octa-cis-undecaprenyl diphospho-N-acetyl-alpha-D-muramoyl-L-alanyl-D-glutamyl-meso-2,6-diaminopimeloyl-D-alanyl-D-alanine + UMP [RHEA:28386]
  Cofactors: Mg(2+)
  Location: Cell inner membrane; Multi-pass membrane protein
  Evidence for the pathway: by sequence model
Member: UDP-N-acetylglucosamine 1-carboxyvinyltransferase, gene murA (BAB1_0287), UniProt Q2YPB6, EC 2.5.1.7
  phosphoenolpyruvate + UDP-N-acetyl-alpha-D-glucosamine = UDP-N-acetyl-3-O-(1-carboxyvinyl)-alpha-D-glucosamine + phosphate [RHEA:18681]
  Location: Cytoplasm
  Evidence for the pathway: by sequence model
Member: UDP-N-acetylenolpyruvoylglucosamine reductase, gene murB (BAB1_1448), UniProt Q2YLY7, EC 1.3.1.98
  UDP-N-acetyl-alpha-D-muramate + NADP(+) = UDP-N-acetyl-3-O-(1-carboxyvinyl)-alpha-D-glucosamine + NADPH + H(+) [RHEA:12248]
  Cofactors: FAD
  Location: Cytoplasm
  Evidence for the pathway: by sequence model
Member: UDP-N-acetylmuramate--L-alanine ligase, gene murC (BAB1_1449), UniProt Q2YLY6, EC 6.3.2.8
  UDP-N-acetyl-alpha-D-muramate + L-alanine + ATP = UDP-N-acetyl-alpha-D-muramoyl-L-alanine + ADP + phosphate + H(+) [RHEA:23372]
  Location: Cytoplasm
  Evidence for the pathway: by sequence model
Member: UDP-N-acetylmuramoylalanine--D-glutamate ligase, gene murD (BAB1_1452), UniProt Q2YM69, EC 6.3.2.9
  UDP-N-acetyl-alpha-D-muramoyl-L-alanine + D-glutamate + ATP = UDP-N-acetyl-alpha-D-muramoyl-L-alanyl-D-glutamate + ADP + phosphate + H(+) [RHEA:16429]
  Location: Cytoplasm
  Function: Cell wall formation. Catalyzes the addition of glutamate to the nucleotide precursor UDP-N-acetylmuramoyl-L-alanine (UMA).
  Evidence for the pathway: by sequence model
Member: UDP-N-acetylglucosamine--N-acetylmuramyl-(pentapeptide) pyrophosphoryl-undecaprenol N-acetylglucosamine transferase, gene murG (BAB1_1450), UniProt Q2YLY5, EC 2.4.1.227
  di-trans,octa-cis-undecaprenyl diphospho-N-acetyl-alpha-D-muramoyl-L-alanyl-D-glutamyl-meso-2,6-diaminopimeloyl-D-alanyl-D-alanine + UDP-N-acetyl-alpha-D-glucosamine = di-trans,octa-cis-undecaprenyl diphospho-[N-acetyl-alpha-D-glucosaminyl-(1->4)]-N-acetyl-alpha-D-muramoyl-L-alanyl-D-glutamyl-meso-2,6-diaminopimeloyl-D-alanyl-D-alanine + UDP + H(+) [RHEA:31227]
  Location: Cell inner membrane; Peripheral membrane protein; Cytoplasmic side
  Evidence for the pathway: by sequence model
Member: Glutamate racemase, gene murI (BAB1_1217), UniProt Q2YRV4, EC 5.1.1.3
  L-glutamate = D-glutamate [RHEA:12813]
  Function: Provides the (R)-glutamate required for cell wall biosynthesis.
  Evidence for the pathway: by sequence model
